SBML model, repository ianara01/signalingpathway: Cellular response to hypoxia (part 1 of 2)

Organism: Homo sapiens
Publication: PMID 18498744, PMID 20728359, PMID 20965423, PMID 16724055, PMID 17916722, PMID 19339544, PMID 19704417, PMID 15304631, PMID 21335549
Annotated as: Reactome R-HSA-1234174, GO:0071456

Oxygen plays a central role in the functioning of human cells: it is both essential for normal metabolism and toxic. Here we have annotated one aspect of cellular responses to oxygen, the role of hypoxia-inducible factor in regulating cellular transcriptional responses to changes in oxygen availability.In the presence of oxygen members of the transcription factor family HIF-alpha, comprising HIF1A, HIF2A (EPAS1), and HIF3A, are hydroxylated on proline residues by PHD1 (EGLN2), PHD2 (EGLN1), and PHD3 (EGLN3) and on asparagine residues by HIF1AN (FIH) (reviewed in Pouyssegur et al. 2006, Semenza 2007, Kaelin and Ratcliffe 2008, Nizet and Johnson 2009, Brahimi-Horn and Pouyssegur 2009, Majmundar et al. 2010, Loenarz and Schofield 2011). Both types of reaction require molecular oxygen as a substrate and it is probable that at least some HIF-alpha molecules carry both hydroxylated asparagine and hydroxylated proline (Tian et al. 2011).Hydroxylated asparagine interferes with the ability of HIF-alpha to interact with p300 and CBP while hydroxylated proline facilitates the interaction of HIF-alpha with the E3 ubiquitin ligase VHL, causing ubiquitination and proteolysis of HIF-alpha. Hypoxia inhibits both types of hydroxylation, resulting in the stabilization of HIF-alpha, which then enters the nucleus, binds HIF-beta, and recruits p300 and CBP to activate target genes such as EPO and VEGF.

Compartments: nucleoplasm GO:0005654; cytosol GO:0005829; mitochondrial inner membrane GO:0005743; plasma membrane GO:0005886; extracellular region GO:0005576

Species
- 2OG [nucleoplasm]: symbol species_113671; Reactome R-ALL-113671. Derived from a Reactome SimpleEntity. This is a small compound
- SUCCA [nucleoplasm]: symbol species_159939; Reactome R-ALL-159939. Derived from a Reactome SimpleEntity. This is a small compound
- 2xHP-EPAS1 [cytosol]: symbol species_1234149; UniProt Q99814 EPAS1; Reactome R-HSA-1234149; Reactome R-MMU-1234149; Reactome R-RNO-1234149; Reactome R-CFA-1234149; Reactome R-BTA-1234149; Reactome R-SSC-1234149; Reactome R-DRE-1234149. Derived from a Reactome EntityWithAccessionedSequence. This is a protein
- UBE2D1,2,3:Ubiquitin [nucleoplasm]: symbol species_1234123; Reactome R-HSA-1234123; UniProt P51668 UBE2D1; UniProt P62979 RPS27A; UniProt P62837 UBE2D2; UniProt P61077 UBE2D3; UniProt P0CG47 UBB; UniProt P62987 UBA52; UniProt P0CG48 UBC. Derived from a Reactome Complex. Here is Reactomes nested structure for this complex: (P51668, P62979, P62837, P61077, 3xP0CG47, P62987, 9xP0CG48). Reactome uses a nested structure for complexes, which cannot be fully represented in SBML Level 3 Version 1 core
- EPO gene [nucleoplasm]: symbol species_5652235; Reactome R-HSA-5652235. Derived from a Reactome EntityWithAccessionedSequence. This is a protein
- hydroxyPro-HIF-alpha:VHL:EloB,C:CUL2:RBX1:LIMD1,AJUBA,WTIP:PHD2,3 [cytosol]: symbol species_1234125; Reactome R-HSA-1234125; UniProt Q9GZT9 EGLN1; UniProt Q13617 CUL2; UniProt A6NIX2 WTIP; UniProt Q9H6Z9 EGLN3; UniProt Q9UGP4 LIMD1; UniProt Q99814 EPAS1; UniProt P40337 VHL. Derived from a Reactome Complex. Here is Reactomes nested structure for this complex: (Q9GZT9, Q13617, A6NIX2, 2x38290, Q9H6Z9, Q9UGP4, Q99814, P40337, Q15370, P62877, Q16665, 2x29033, Q96IF1, Q15369, Q9Y2N7). Reactome uses a nested structure for complexes, which cannot be fully represented in SBML Level 3 Version 1 core
- ub-HIF-alpha:VHL:EloB,C:CUL2:RBX1 [nucleoplasm]: symbol species_1234103; Reactome R-HSA-1234103; UniProt Q99814 EPAS1; UniProt Q13617 CUL2; UniProt P40337 VHL; UniProt Q15370 ELOB; UniProt P62877 RBX1; UniProt P62979 RPS27A; UniProt Q16665 HIF1A. Derived from a Reactome Complex. Here is Reactomes nested structure for this complex: (Q99814, Q13617, P40337, Q15370, P62877, P62979, Q16665, 3xP0CG47, P62987, 9xP0CG48, Q15369, Q9Y2N7). Reactome uses a nested structure for complexes, which cannot be fully represented in SBML Level 3 Version 1 core
- ub-hydroxyPro-HIF-alpha:VCB (with or without LIMD1) [cytosol]: symbol species_8932465; Reactome R-HSA-8932465; UniProt Q9GZT9 EGLN1; UniProt Q13617 CUL2; UniProt A6NIX2 WTIP; UniProt P62979 RPS27A; UniProt P0CG47 UBB; UniProt Q9H6Z9 EGLN3; UniProt Q9UGP4 LIMD1. Derived from a Reactome DefinedSet. This is a list of alternative entities, any of which can perform the given function
- SUCCA [cytosol]: symbol species_29434; Reactome R-ALL-29434. Derived from a Reactome SimpleEntity. This is a small compound
- EPAS1 [cytosol]: symbol species_1234119; UniProt Q99814 EPAS1; Reactome R-HSA-1234119; Reactome R-MMU-1234119; Reactome R-RNO-1234119; Reactome R-CFA-1234119; Reactome R-BTA-1234119; Reactome R-SSC-1234119; Reactome R-DRE-1234119. Derived from a Reactome EntityWithAccessionedSequence. This is a protein
- UBE2D1,2,3 [cytosol]: symbol species_1234120; Reactome R-HSA-1234120; UniProt P51668 UBE2D1; UniProt P62837 UBE2D2; UniProt P61077 UBE2D3; Reactome R-MMU-1234120; Reactome R-RNO-1234120; Reactome R-CFA-1234120; Reactome R-BTA-1234120. Derived from a Reactome DefinedSet. This is a list of alternative entities, any of which can perform the given function
- ARNT [nucleoplasm]: symbol species_1234098; UniProt P27540 ARNT; Reactome R-HSA-1234098; Reactome R-MMU-1234098; Reactome R-RNO-1234098; Reactome R-CFA-1234098; Reactome R-CFA-1234098-2; Reactome R-CFA-1234098-3; Reactome R-BTA-1234098. Derived from a Reactome EntityWithAccessionedSequence. This is a protein
- HIGD1A [mitochondrial inner membrane]: symbol species_8932180; UniProt Q9Y241 HIGD1A; Reactome R-HSA-8932180; Reactome R-MMU-8932180; Reactome R-BTA-8932180; Reactome R-SSC-8932180; Reactome R-DRE-8932180; Reactome R-DME-8932180. Derived from a Reactome EntityWithAccessionedSequence. This is a protein
- PHD2,3:LIMD1,AJUBA,WTIP:VHL:EloB:EloC:CUL2:RBX1 [cytosol]: symbol species_8932458; Reactome R-HSA-8932458; UniProt Q9H6Z9 EGLN3; UniProt Q9UGP4 LIMD1; UniProt Q9GZT9 EGLN1; UniProt Q13617 CUL2; UniProt P40337 VHL; UniProt Q15370 ELOB; UniProt A6NIX2 WTIP. Derived from a Reactome Complex. Here is Reactomes nested structure for this complex: (Q9H6Z9, Q9UGP4, Q9GZT9, Q13617, P40337, Q15370, A6NIX2, P62877, 2x38290, 2x29033, Q96IF1, Q15369). Reactome uses a nested structure for complexes, which cannot be fully represented in SBML Level 3 Version 1 core
- CO2 [cytosol]: symbol species_113528; Reactome R-ALL-113528. Derived from a Reactome SimpleEntity. This is a small compound
- FIH1:AscH-:Fe2+ dimer [cytosol]: symbol species_1235007; Reactome R-HSA-1235007; UniProt Q9NWT6 HIF1AN; Reactome R-MMU-1235007; Reactome R-RNO-1235007; Reactome R-CFA-1235007; Reactome R-BTA-1235007; Reactome R-SSC-1235007; Reactome R-DRE-1235007. Derived from a Reactome Complex. Here is Reactomes nested structure for this complex: (2x38290, 2x29033, 2xQ9NWT6). Reactome uses a nested structure for complexes, which cannot be fully represented in SBML Level 3 Version 1 core
- DNA [nucleoplasm]: symbol species_29428; Reactome R-ALL-29428. Derived from a Reactome OtherEntity. Entities that we are unable or unwilling to describe in chemical detail and cannot be put in any other class. Can be used to represent complex structures in the cell that take part in a reaction but which we cannot or do not want to define molecularly, e.g. cell membrane, Holliday structure
- O2 [nucleoplasm]: symbol species_113685; Reactome R-ALL-113685. Derived from a Reactome SimpleEntity. This is a small compound
- CA9 [plasma membrane]: symbol species_1235065; UniProt Q16790 CA9; Reactome R-HSA-1235065; Reactome R-MMU-1235065; Reactome R-RNO-1235065; Reactome R-CFA-1235065; Reactome R-BTA-1235065; Reactome R-SSC-1235065; Reactome R-DRE-1235065. Derived from a Reactome EntityWithAccessionedSequence. This is a protein
- hydroxyPro-HIF-alpha [cytosol]: symbol species_1234106; Reactome R-HSA-1234106; UniProt Q99814 EPAS1; UniProt Q16665 HIF1A; UniProt Q9Y2N7 HIF3A; Reactome R-MMU-1234106; Reactome R-RNO-1234106; Reactome R-CFA-1234106; Reactome R-BTA-1234106. Derived from a Reactome DefinedSet. This is a list of alternative entities, any of which can perform the given function
- UBE2D1,2,3:Ubiquitin [cytosol]: symbol species_1234116; Reactome R-HSA-1234116; UniProt P51668 UBE2D1; UniProt P62979 RPS27A; UniProt P62837 UBE2D2; UniProt P61077 UBE2D3; UniProt P0CG47 UBB; UniProt P62987 UBA52; UniProt P0CG48 UBC. Derived from a Reactome Complex. Here is Reactomes nested structure for this complex: (P51668, P62979, P62837, P61077, 3xP0CG47, P62987, 9xP0CG48). Reactome uses a nested structure for complexes, which cannot be fully represented in SBML Level 3 Version 1 core
- EPO [extracellular region]: symbol species_379001; UniProt P01588 EPO; Reactome R-HSA-379001; Reactome R-MMU-379001; Reactome R-RNO-379001; Reactome R-CFA-379001; Reactome R-BTA-379001; Reactome R-SSC-379001; Reactome R-DRE-379001. Derived from a Reactome EntityWithAccessionedSequence. This is a protein
- VBC complex (with or without LIMD1) [cytosol]: symbol species_8932481; Reactome R-HSA-8932481; UniProt Q9H6Z9 EGLN3; UniProt Q9UGP4 LIMD1; UniProt Q9GZT9 EGLN1; UniProt Q13617 CUL2; UniProt P40337 VHL; UniProt Q15370 ELOB; UniProt A6NIX2 WTIP. Derived from a Reactome DefinedSet. This is a list of alternative entities, any of which can perform the given function
- UBE2D1,2,3 [nucleoplasm]: symbol species_1234118; Reactome R-HSA-1234118; UniProt P51668 UBE2D1; UniProt P62837 UBE2D2; UniProt P61077 UBE2D3; Reactome R-MMU-1234118; Reactome R-RNO-1234118; Reactome R-CFA-1234118; Reactome R-BTA-1234118. Derived from a Reactome DefinedSet. This is a list of alternative entities, any of which can perform the given function
- HIF3A [cytosol]: symbol species_1234114; UniProt Q9Y2N7 HIF3A; Reactome R-HSA-1234114; Reactome R-MMU-9717043; Reactome R-RNO-9717043; Reactome R-CFA-9717043; Reactome R-BTA-9717043; Reactome R-SSC-9717043; Reactome R-DRE-9717043. Derived from a Reactome EntityWithAccessionedSequence. This is a protein
- HIF:CBP:p300 [nucleoplasm]: symbol species_1234099; Reactome R-HSA-1234099; UniProt Q9Y2N7 HIF3A; UniProt Q99814 EPAS1; UniProt Q92793 CREBBP; UniProt P27540 ARNT; UniProt Q09472 EP300; UniProt Q16665 HIF1A; Reactome R-MMU-1234099. Derived from a Reactome Complex. Here is Reactomes nested structure for this complex: (Q9Y2N7, Q99814, Q92793, P27540, Q09472, Q16665). Reactome uses a nested structure for complexes, which cannot be fully represented in SBML Level 3 Version 1 core
- CITED2 [nucleoplasm]: symbol species_6804489; UniProt Q99967 CITED2; Reactome R-HSA-6804489; Reactome R-MMU-6804489; Reactome R-RNO-6804489; Reactome R-CFA-6804489; Reactome R-BTA-6804489; Reactome R-SSC-6804489; Reactome R-DRE-6804489. Derived from a Reactome EntityWithAccessionedSequence. This is a protein
- hydroxyPro-HIF-alpha:VHL:EloB,C:CUL2:RBX1 [nucleoplasm]: symbol species_1234101; Reactome R-HSA-1234101; UniProt Q99814 EPAS1; UniProt Q13617 CUL2; UniProt P40337 VHL; UniProt Q15370 ELOB; UniProt P62877 RBX1; UniProt Q16665 HIF1A; UniProt Q9Y2N7 HIF3A. Derived from a Reactome Complex. Here is Reactomes nested structure for this complex: (Q99814, Q13617, P40337, Q15370, P62877, Q16665, Q9Y2N7, Q15369). Reactome uses a nested structure for complexes, which cannot be fully represented in SBML Level 3 Version 1 core
- 2xHP-HIF1A [cytosol]: symbol species_1234131; UniProt Q16665 HIF1A; Reactome R-HSA-1234131; Reactome R-MMU-1234131; Reactome R-RNO-1234131; Reactome R-CFA-1234131; Reactome R-BTA-1234131; Reactome R-SSC-1234131; Reactome R-DRE-1234131. Derived from a Reactome EntityWithAccessionedSequence. This is a protein
- CREBBP [nucleoplasm]: symbol species_193545; UniProt Q92793 CREBBP; Reactome R-HSA-193545; Reactome R-MMU-193545; Reactome R-RNO-193545; Reactome R-CFA-193545; Reactome R-BTA-193545; Reactome R-SSC-193545; Reactome R-XTR-193545. Derived from a Reactome EntityWithAccessionedSequence. This is a protein
- EPAS1 [nucleoplasm]: symbol species_452560; UniProt Q99814 EPAS1; Reactome R-HSA-452560; Reactome R-MMU-452560; Reactome R-RNO-452560; Reactome R-CFA-452560; Reactome R-BTA-452560; Reactome R-SSC-452560; Reactome R-DRE-452560. Derived from a Reactome EntityWithAccessionedSequence. This is a protein
- VHL:EloB,C:CUL2:RBX1 [nucleoplasm]: symbol species_1234141; Reactome R-HSA-1234141; UniProt Q13617 CUL2; UniProt P40337 VHL; UniProt Q15370 ELOB; UniProt P62877 RBX1; UniProt Q15369 ELOC; Reactome R-MMU-1234141; Reactome R-RNO-1234141. Derived from a Reactome Complex. Here is Reactomes nested structure for this complex: (Q13617, P40337, Q15370, P62877, Q15369). Reactome uses a nested structure for complexes, which cannot be fully represented in SBML Level 3 Version 1 core
- PHD1,3 [nucleoplasm]: symbol species_1234124; Reactome R-HSA-1234124; UniProt Q9H6Z9 EGLN3; UniProt Q96KS0 EGLN2; Reactome R-MMU-1234124; Reactome R-RNO-1234124; Reactome R-CFA-1234124; Reactome R-BTA-1234124; Reactome R-SSC-9640401. Derived from a Reactome DefinedSet. This is a list of alternative entities, any of which can perform the given function
- HIF-alpha [cytosol]: symbol species_1234147; Reactome R-HSA-1234147; UniProt Q9Y2N7 HIF3A; UniProt Q99814 EPAS1; UniProt Q16665 HIF1A; Reactome R-MMU-1234147; Reactome R-RNO-1234147; Reactome R-CFA-1234147; Reactome R-BTA-1234147. Derived from a Reactome DefinedSet. This is a list of alternative entities, any of which can perform the given function
- Ub [cytosol]: symbol species_113595; Reactome R-HSA-113595; UniProt P62979 RPS27A; UniProt P0CG47 UBB; UniProt P62987 UBA52; UniProt P0CG48 UBC; Reactome R-MMU-113595; Reactome R-RNO-113595; Reactome R-CFA-113595. Derived from a Reactome DefinedSet. This is a list of alternative entities, any of which can perform the given function
- hydroxyAsn-HIF1A,HIF2A [cytosol]: symbol species_1234148; Reactome R-HSA-1234148; UniProt Q99814 EPAS1; UniProt Q16665 HIF1A; Reactome R-MMU-1234148; Reactome R-RNO-1234148; Reactome R-CFA-1234148; Reactome R-BTA-1234148; Reactome R-SSC-1234148. Derived from a Reactome DefinedSet. This is a list of alternative entities, any of which can perform the given function
- HIF1A,HIF2A [cytosol]: symbol species_1234109; Reactome R-HSA-1234109; UniProt Q99814 EPAS1; UniProt Q16665 HIF1A; Reactome R-MMU-1234109; Reactome R-RNO-1234109; Reactome R-CFA-1234109; Reactome R-BTA-1234109; Reactome R-SSC-1234109. Derived from a Reactome DefinedSet. This is a list of alternative entities, any of which can perform the given function
- O2 [cytosol]: symbol species_29368; Reactome R-ALL-29368. Derived from a Reactome SimpleEntity. This is a small compound
- VEGFA gene [nucleoplasm]: symbol species_5652230; Reactome R-HSA-5652230. Derived from a Reactome EntityWithAccessionedSequence. This is a protein
- 2OG [cytosol]: symbol species_29406; Reactome R-ALL-29406. Derived from a Reactome SimpleEntity. This is a small compound
- HP-HIF3A [cytosol]: symbol species_1234129; UniProt Q9Y2N7 HIF3A; Reactome R-HSA-1234129; Reactome R-MMU-1234129; Reactome R-RNO-1234129; Reactome R-CFA-1234129; Reactome R-BTA-1234129; Reactome R-SSC-1234129; Reactome R-DRE-1234129. Derived from a Reactome EntityWithAccessionedSequence. This is a protein
- HIGD1A gene [nucleoplasm]: symbol species_8932190; Reactome R-HSA-8932190. Derived from a Reactome EntityWithAccessionedSequence. This is a protein
- HIF1A [cytosol]: symbol species_1234102; UniProt Q16665 HIF1A; Reactome R-HSA-1234102; Reactome R-MMU-1234102; Reactome R-RNO-1234102; Reactome R-CFA-1234102; Reactome R-BTA-1234102; Reactome R-SSC-1234102; Reactome R-DRE-1234102. Derived from a Reactome EntityWithAccessionedSequence. This is a protein
- 2xHP-HIF1A [nucleoplasm]: symbol species_1234105; UniProt Q16665 HIF1A; Reactome R-HSA-1234105; Reactome R-MMU-1234105; Reactome R-RNO-1234105; Reactome R-CFA-1234105; Reactome R-BTA-1234105; Reactome R-SSC-1234105; Reactome R-DRE-1234105. Derived from a Reactome EntityWithAccessionedSequence. This is a protein
- EP300 [nucleoplasm]: symbol species_381325; UniProt Q09472 EP300; Reactome R-HSA-381325; Reactome R-MMU-381325; Reactome R-RNO-381325; Reactome R-CFA-381325; Reactome R-BTA-381325; Reactome R-SSC-381325; Reactome R-DRE-381325. Derived from a Reactome EntityWithAccessionedSequence. This is a protein
- CO2 [nucleoplasm]: symbol species_159942; Reactome R-ALL-159942. Derived from a Reactome SimpleEntity. This is a small compound
- CA9 gene [nucleoplasm]: symbol species_5652231; Reactome R-HSA-5652231. Derived from a Reactome EntityWithAccessionedSequence. This is a protein
- HIF1A [nucleoplasm]: symbol species_1234135; UniProt Q16665 HIF1A; Reactome R-HSA-1234135; Reactome R-MMU-1234135; Reactome R-RNO-1234135; Reactome R-CFA-1234135; Reactome R-BTA-1234135; Reactome R-SSC-1234135; Reactome R-DRE-1234135. Derived from a Reactome EntityWithAccessionedSequence. This is a protein
- 26S proteasome [cytosol]: symbol species_68819; Reactome R-HSA-68819; UniProt O00231 PSMD11; UniProt P60896 SEM1; UniProt Q15008 PSMD6; UniProt P49720 PSMB3; UniProt P25786 PSMA1; UniProt P62191 PSMC1; UniProt P62195 PSMC5. Derived from a Reactome Complex. Here is Reactomes nested structure for this complex: (O00231, P60896, Q15008, 2xP49720, 2xP25786, P62191, P62195, Q13200, O00232, P48556, 2xP28072, Q9UNM6, P43686, Q99460, Q16186, 2xQ99436, 2xP25788, 2xP49721, 2xP28070, P17980, 2xP25787, 2xP25789, 2xP20618, P62333, O43242, P35998, 2xP28066, P51665, 2xP60900, 2xP28074, O00487, 2xO14818). Reactome uses a nested structure for complexes, which cannot be fully represented in SBML Level 3 Version 1 core
- ub-hydroxyPro-HIF-alpha:VHL:EloB:EloC:CUL2:RBX1 [cytosol]: symbol species_1234138; Reactome R-HSA-1234138; UniProt Q99814 EPAS1; UniProt Q13617 CUL2; UniProt P40337 VHL; UniProt Q15370 ELOB; UniProt P62979 RPS27A; UniProt P62877 RBX1; UniProt Q16665 HIF1A. Derived from a Reactome Complex. Here is Reactomes nested structure for this complex: (Q99814, Q13617, P40337, Q15370, P62979, P62877, Q16665, 3xP0CG47, P62987, 9xP0CG48, Q9Y2N7, Q15369). Reactome uses a nested structure for complexes, which cannot be fully represented in SBML Level 3 Version 1 core
- ub-hydroxyPro-HIF-alpha:VHL:EloB:EloC:CUL2:RBX1:LIMD1,AJUBA,WTIF:PHD2,3 [cytosol]: symbol species_8932472; Reactome R-HSA-8932472; UniProt Q9GZT9 EGLN1; UniProt Q13617 CUL2; UniProt P62979 RPS27A; UniProt A6NIX2 WTIP; UniProt P0CG47 UBB; UniProt Q99814 EPAS1; UniProt Q9H6Z9 EGLN3. Derived from a Reactome Complex. Here is Reactomes nested structure for this complex: (Q9GZT9, Q13617, P62979, A6NIX2, 2x38290, 3xP0CG47, Q99814, Q9H6Z9, Q9UGP4, P40337, Q15370, P62877, Q16665, P62987, 2x29033, 9xP0CG48, Q9Y2N7, Q96IF1, Q15369). Reactome uses a nested structure for complexes, which cannot be fully represented in SBML Level 3 Version 1 core